# FK-453
Type: synthetic organic

Targets:
A1 receptor [ADORA1] (antagonist, selective; pKi 7.7; human; PMID 16518376)
A2A receptor [ADORA2A] (antagonist, selective; pKi 5.9; human; PMID 16518376)
A2B receptor [ADORA2B] (antagonist, selective; pKi 6.0; human; PMID 16518376)
A3 receptor [ADORA3] (antagonist, selective; pKi 5.0; human; PMID 16518376)